SMG1 (SMG1 nonsense mediated mRNA decay associated PI3K related kinase)
Homo sapiens, iPTMnet

Substrates (phosphorylation sites) (2):
- TP53 (tumor protein p53): S15 (SIGNOR); PMID 15175154
- UPF1 (UPF1 RNA helicase and ATPase): S1089 (SIGNOR); S1107 (SIGNOR); T28 (SIGNOR); PMID 23356578
